CD19
Class: protein
Family: CD molecules
Genes: human CD19; mouse Cd19; rat Cd19

Ligands:
Approved drug: blinatumomab (antibody, binding, selective; pKd 9.0; human; PMID 12209608)
Approved drug: inebilizumab (antibody, binding, selective; pKd 9.3-10.3; human)
Approved drug: loncastuximab tesirine (antibody, binding; human; PMID 29298756)
Approved drug: tafasitamab (antibody, binding, selective; human; PMID 18829563)